The 4 TMS DUF2269 (DUF2269) Family (TC 9.B.430)
===============================================

Transporter Classification Database family. Class 9: Incompletely Characterized Transport Systems; subclass 9.B: Putative transport proteins. 6 transport systems.

9.B.430.1.1  DUF2269 domain containing protein of 157 aas and 4 TMSs.
Example: DUF2269 domain-containing protein of Thalassotalea litorea
Protein: WP_138319354 - WP_138319354.1 DUF2269 domain-containing protein - Thalassotalea litorea - 4 TMS

9.B.430.1.2  DUF2269 family protein of 153 aas and 4 TMSs in a 1 + 2 + 1 TMS arrangement.
Example: DUF2269 domain protein of Paenibacillus lautus
Protein: WP_127590541.1 - DUF2269 family protein - Paenibacillus lautus - 4 TMS

9.B.430.1.3  DUF2269 family protein of 155 aas and 4 TMSs in a 1 + 2 + 1 TMS arrangement.
Example: DUF2269 protein of Pseudomonas aeruginosa
Protein: WP_058165042.1 - DUF2269 family protein - Pseudomonas aeruginosa - 4 TMS

9.B.430.1.4  DUF2269 family protein of 156 aas and 4 TMSs
Example: DUF2269 domain-containing protein of Martelella sp.
Protein: WP_024707896.1 - DUF2269 family protein - Martelella sp. AD-3 - 4 TMS

9.B.430.1.5  Uncharacterized protein of 149 aas and 4 TM
Example: UP of Gemmatimonadetes bacterium (wetland metagenome)
Protein: MBP2646560.1 - hypothetical protein H6Q77_184 - Gemmatimonadetes bacterium - 4 TMS

9.B.430.1.6  DUF2269 family protein of 150 aas and 4 TMSs in a 1 + 2 + 1 TMS arrangement.
Example: DUF2269 protein of Nitriliruptorales bacterium
Protein: MPZ73731.1 - DUF2269 family protein - Nitriliruptorales bacterium - 4 TMS